Data on one enzyme class from the literature (BRENDA) (part 4 of 10)
Reaction: 1-alkyl-sn-glycero-3-phosphoethanolamine + H2O = 1-alkyl-sn-glycerol 3-phosphate + ethanolamine

Inhibitors (-) (continued):
- Ki16425 (inhibits the migratory response of lysophosphatidic acid1-expressing cells to both lysophosphatidic acid and ATX); Mus musculus [Hama 2004]
- L-histidine; Homo sapiens [Hoeglund 2010a]
- L-histidine (15-20 mM, noncompetitive, 75% inhibition, inhibition can be reversed by 20fold lower concentrations of zinc or cobalt salts); Homo sapiens [Clair 2005a, Clair 2005b]
- L-histidine amide (15 mM, 20% inhibition); Homo sapiens [Clair 2005a]
- L-histidine methylester (15 mM, 65% inhibition); Homo sapiens [Clair 2005a]
- lactacystin (proteasome inhibitor, restores the detection of ATX in cell homogenate of the mutants DELTAV12-V22 and DELTAV12-G27, Synthesis and secretion of ATX are highly dependent on the hydrophobic core of the signal peptide, but not on the amino acid composition the putative signal peptidase cleavage site); Mus musculus [Pradere 2007]
- lysophosphatic acid; Homo sapiens [Pamuklar 2009]
- lysophosphatic acid (inhibits at biologically relevant concentrations); Homo sapiens [Yuelling 2008]
- lysophosphatidic acid; Homo sapiens [Hoeglund 2010b]
- lysophosphatidic acid (0.001 mM, complexed to albumin, competitive and noncompetitive components); Streptomyces chromofuscus [van Meeteren 2005]
- lysophosphatidic acid (efficacious inhibitor of ATX activity); Homo sapiens [Hoeglund 2010a]
- lysophosphatidic acid (product inhibition of autotaxin/lysoPLD by lysophosphatidic acid, which is a potent mixed (both competitive and noncompetitive) inhibitor of the hydrolysis of lysoPC by autotaxin/lysoPLD in vitro. Possibility that lysophosphatidic acid regulates its own biosynthesis through feedback inhibition of autotaxin/lysoPLD); Mammalia [Morris 2007]
- lysophosphatidic acid (reported as an inhibitor of its own production; reported as an inhibitor of its own production); Homo sapiens, Mus musculus [Giganti 2008]
- lysozyme (concentration-dependent inhibition on lysoPLD activity in egg white during 24 h incubation); Gallus gallus [Morishige 2007]
- merbromin; Homo sapiens [Hoeglund 2010a]
- Mg2+ (concentrations ranging from 0.1 to 1000 mM; concentrations ranging from 0.1 to 1000 mM); Homo sapiens [Giganti 2008]
- Mg2+ (concentrations ranging from 0.1 to 1000 mM; manganese inhibits the catalytic activities, concentrations ranging from 0.1 to 1000 mM); Mus musculus [Giganti 2008]
- Mn2+; Oryctolagus cuniculus [Kawasaki 1987]
- murine serum albumin (could be a regulator of the circulating autotaxin. When the albumin is a fatty acid-free preparation, this slight inhibition disappears; could be a regulator of the circulating autotaxin. When the albumin is a fatty acid-free preparation, this slight inhibition disappears); Mus musculus [Giganti 2008]
- myricetin; Homo sapiens [Ueda 2010]
- N-(2-chlorophenyl)-2-([(2E)-2-[1-(pyridin-2-yl)ethylidene]hydrazinyl]carbonothioyl)hydrazinecarbothioamide (58.3% inhibition at 0.01 mM); Danio rerio [Kawaguchi 2013]
- N-(2-chlorophenyl)-2-([(2E)-2-[1-(pyridin-2-yl)ethylidene]hydrazinyl]carbonothioyl)hydrazinecarbothioamide (71.5% inhibition at 0.01 mM); Mus musculus [Kawaguchi 2013]
- N-ethylmaleimide; Rattus norvegicus [Wykle 1977]
- N-glycosidase (treatment with N-glycosidase inhibits lysophospholipase D activity of ATX. N-glycosylation of ATX strongly influences its secretion and its lysoPLD activity); Mus musculus [Pradere 2007]
- N-methyl histidine (15 mM, 30% inhibition); Homo sapiens [Clair 2005b]
- N-methyl-L-histidine (15 mM, 30% inhibition); Homo sapiens [Clair 2005a]
- NaF (slight inhibition); Rattus norvegicus [Wykle 1977]
- NSC10881; Homo sapiens [Hoeglund 2010a]
- NSC13792; Homo sapiens [Hoeglund 2010a]
- NSC48300; Homo sapiens [Hoeglund 2010a]
- NSC60016; Homo sapiens [Hoeglund 2010a]
- NSC78785; Homo sapiens [Hoeglund 2010a]
- NSC86629; Homo sapiens [Hoeglund 2010a]
- oleoyl-LPA (inhibition of ATX pNP-TMP hydrolysis activity); Homo sapiens [Saunders 2011]
- p-hydroxymercuribenzoate; Rattus norvegicus [Wykle 1977]
- p-hydroxymercuribenzoate (the inhibition of the microsomal enzyme can be prevented by glutathione and dithiothreitol); Rattus norvegicus [Xie 2004]
- palmitoyl-lysophosphatidic acid (concentration-dependent inhibition of lysoPLD activity in egg white during 24 h incubation. More than 100 microM of lysophosphatidic acid needed to inhibit significantly lysoPLD activity of hen egg white); Gallus gallus [Morishige 2007]
- PF8380; Danio rerio, Mus musculus, Homo sapiens [Kawaguchi 2013, Wu 2014]
- PF8380 (the inhibitor shows adequate oral bioavailability and potency in reducing lysophosphatidic acid levels in plasma and at sites of infl ammation); Homo sapiens [Perrakis 2014]
- quercetagetin; Homo sapiens [Ueda 2010]
- RJC 03297; Homo sapiens [Hoeglund 2010a]
- robinetin; Homo sapiens [Ueda 2010]
- rutin; Homo sapiens [Ueda 2010]
- S32826; Homo sapiens [Jiang 2011]
- serine esterase inhibitors (inhibition of extracellular enzyme); Rattus norvegicus [Xie 2004]
- sodium cholate (16 mM, 77% inhibition); Rattus norvegicus [Wykle 1977]
- sodium deoxycholate (6 mM, 100% inhibition); Rattus norvegicus [Wykle 1977]
- sphingosine 1-phosphate; Homo sapiens [Hoeglund 2010b]
- sphingosine 1-phosphate (inhibits at biologically relevant concentrations); Homo sapiens [Yuelling 2008]
- sphingosine-1-phosphate (0.001 mM, complexed to albumin); Streptomyces chromofuscus [van Meeteren 2005]
- sphingosine-1-phosphate (Clarification of the structural importance of acyl chain for the inhibitory effect of lysophosphatidic acid on lysoPLD activity. Lysophosphatidic acids with polyunsaturated acyl chains are more potent than those with saturated acyl chains in the inhibition of serum lysoPLD activity; competitive inhibition of lysoPLD); Bos taurus [Liu 2007]
- Triton X-100 (0.3 mM, 64% inhibition); Rattus norvegicus [Wykle 1977]
- tunicamycin (inhibits secretion of ATX); Mus musculus [Pradere 2007]
- Zn2+; Oryctolagus cuniculus [Kawasaki 1987]
- Zn2+ (concentrations ranging from 0.1 to 1000 mM; concentrations ranging from 0.1 to 1000 mM); Homo sapiens [Giganti 2008]
- Zn2+ (concentrations ranging from 0.1 to 1000 mM; zinc inhibits the catalytic activities, concentrations ranging from 0.1 to 1000 mM); Mus musculus [Giganti 2008]

Ki:
- 0.0000061 mM for cyclohexanaminium hydrogen [[4-(decanoylamino)phenyl](fluoro)methyl]phosphonate (pH and temperature not specified in the publication); Homo sapiens [Jiang 2011]
- 0.000009 mM for cyclohexanaminium hydrogen [4-(tetradecanoylamino)benzyl]phosphonate (pH and temperature not specified in the publication); Homo sapiens [Jiang 2011]
- 0.00001 mM for PF8380 (pH and temperature not specified in the publication); Homo sapiens [Wu 2014]
- 0.000018 mM for cyclohexanaminium hydrogen [4-(decanoylamino)benzyl]phosphonate (pH and temperature not specified in the publication); Homo sapiens [Jiang 2011]
- 0.000024 mM for cyclohexanaminium hydrogen [[4-(decanoylamino)phenyl](hydroxy)methyl]phosphonate (pH and temperature not specified in the publication); Homo sapiens [Jiang 2011]
- 0.0000242 mM for cyclohexanaminium hydrogen [[4-(decanoylamino)phenyl](hydroxy)methyl]phosphonate (pH and temperature not specified in the publication); Homo sapiens [Jiang 2011]
- 0.000072 mM for cyclohexanaminium hydrogen [[4-(decanoylamino)phenyl](fluoro)methyl]phosphonate (pH and temperature not specified in the publication); Homo sapiens [Jiang 2011]
- 0.0001 mM for 1-acyl glycerol 3-phosphate (CPF4 FRET assay (change of fluorescence intensity), inihibition involves both a reduction in vmax and an increase in km, binding affinity is 1000fold stronger than to 1-alkyl-sn-glycero-3-phosphoethanolamine and analogue substrates); Mus musculus [Federico 2008]
- 0.00011 mM for lysophosphatidic acid; Streptomyces chromofuscus [van Meeteren 2005]
- 0.0002 mM for 2-amino-2-(2-(4-octylphenyl) ethyl)propan-1,3-diol (substrate p-nitrophenyl thymidine 5-monophosphate, pH 8.0, 30 min of incubation at 37°C, measuring absorbance at 405 nm, twofold higher KI compared to inhibitor S1P); Homo sapiens [van Meeteren 2008]
- 0.00021 mM for 1-linoleoyl-lysophosphatidic acid (most potent in the inhibition of lysoPLD activity, based on fluoresecent assay, same order of inhibitory potency among lysophosphatidic acid analogs with different acyl chains in the spectrophotometric assay); Bos taurus [Liu 2007]
- 0.00021 mM for sphingosine-1-phosphate (SIP, inhibition of lysoPLD activity, fluorometric assay); Bos taurus [Liu 2007]
- 0.000512 mM for cyclohexanaminium hydrogen [4-(heptanoylamino)benzyl]phosphonate (pH and temperature not specified in the publication); Homo sapiens [Jiang 2011]
- 0.00055 mM for 1-arachidonoyl-lysophosphatidic acid (inhibition of lysoPLD activity, based on fluoresecent assay, same order of inhibitory potency among lysophosphatidic acid analogs with different acyl chains in the spectrophotometric assay); Bos taurus [Liu 2007]
- 0.0007 mM for 2-(4-[[(3-trifluoromethylphenyl)amino]carbonothioyl]-1-piperazinyl)-8-ethyl-5-oxo-5,8-dihydropyrido[2,3-d]pyrimidine-6-carboxylic acid (1 mM each CaCl2 and MgCl2, 5 mM KCl, and 140 mM NaCl, in 50 mM Tris, pH 8.0, at 37°C); Homo sapiens [Hoeglund 2010b]
- 0.000834 mM for cyclohexanaminium hydrogen [fluoro[4-(heptanoylamino)phenyl]methyl]phosphonate (pH and temperature not specified in the publication); Homo sapiens [Jiang 2011]
- 0.001 mM for [(2R,3S)-3-(hexadecanoylamino)-2-hydroxy-4-[4-[(4-methoxy-3,5-dimethylpyridin-2-yl)methoxy]phenyl]butyl]phosphonic acid (syn configuration, pH and temperature not specified in the publication); Homo sapiens [East 2010]
- 0.001009 mM for cyclohexanaminium hydrogen [[4-(heptanoylamino)phenyl](hydroxy)methyl]phosphonate (pH and temperature not specified in the publication); Homo sapiens [Jiang 2011]
- 0.0012 mM for 1-oleoyl-lysophosphatidic acid (inhibition of lysoPLD activity, based on fluoresecent assay, same order of inhibitory potency among lysophosphatidic acid analogs with different acyl chains in the spectrophotometric assay); Bos taurus [Liu 2007]
- 0.00141 mM for 1-palmitoyl-lysophosphatidic acid (inhibition of lysoPLD activity,size of acyl chain is crucial for the maximal inhibitory action, fluorometric assay); Bos taurus [Liu 2007]
- 0.0015 mM for [(2R,3S)-4-[4-[(3,5-dimethyl-4-propoxypyridin-2-yl)methoxy]phenyl]-3-(hexadecanoylamino)-2-hydroxybutyl]phosphonic acid (syn configuration, pH and temperature not specified in the publication); Homo sapiens [East 2010]
- 0.0016 mM for [(2R,3S)-4-(4-[[3,5-dimethyl-4-(2,2,2-trifluoroethoxy)pyridin-2-yl]methoxy]phenyl)-3-(hexadecanoylamino)-2-hydroxybutyl]phosphonic acid (syn configuration, pH and temperature not specified in the publication); Homo sapiens [East 2010]
- 0.0018 mM for 1-linoleoyl-lysophosphatidic acid (competitive inhibition, spectrophotometric assay); Bos taurus [Liu 2007]
- 0.0018 mM for sphingosine-1-phosphate (SIP, inhibition of lysoPLD activity, spectrophotometric assay); Bos taurus [Liu 2007]
- 0.0019 mM for H2L 7905958 (1 mM each CaCl2 and MgCl2, 5 mM KCl, and 140 mM NaCl, in 50 mM Tris, pH 8.0, at 37°C); Homo sapiens [Hoeglund 2010b]
- 0.0019 mM for H2L 7905958 (with respect to ATX-mediated FS-3 hydrolysis); Homo sapiens [Hoeglund 2010a]
- 0.002 mM for H2L 5761473 (with respect to ATX-mediated FS-3 hydrolysis); Homo sapiens [Hoeglund 2010a]
- 0.00209 mM for 1-stearoyl-lysophosphatidic acid (inhibition of lysoPLD activity,size of acyl chain is crucial for the maximal inhibitory action, fluorometric assay); Bos taurus [Liu 2007]
- 0.0026 mM for 2-(4-[[(3-chlorophenyl)amino]carbonothioyl]-1-piperazinyl)-8-ethyl-5-oxo-5,8-dihydropyrido[2,3-d]pyrimidine-6-carboxylic acid (1 mM each CaCl2 and MgCl2, 5 mM KCl, and 140 mM NaCl, in 50 mM Tris, pH 8.0, at 37°C); Homo sapiens [Hoeglund 2010b]
- 0.0027 mM for H2L 7839888 (with respect to ATX-mediated FS-3 hydrolysis); Homo sapiens [Hoeglund 2010a]
- 0.0034 mM for 1-arachidonoyl-lysophosphatidic acid (inhibition of lysoPLD activity, spectrophotometric assay); Bos taurus [Liu 2007]
- 0.0034 mM for 2-(4-[[(2,5-dichlorophenyl)amino]carbonothioyl]-1-piperazinyl)-8-ethyl-5-oxo-5,8-dihydropyrido[2,3-d]pyrimidine-6-carboxylic acid (1 mM each CaCl2 and MgCl2, 5 mM KCl, and 140 mM NaCl, in 50 mM Tris, pH 8.0, at 37°C); Homo sapiens [Hoeglund 2010b]
- 0.0035 mM for [(2R,3S)-4-(4-[[3,5-dimethyl-4-(2,2,2-trifluoroethoxy)pyridin-2-yl]methoxy]phenyl)-3-(hexadecanoylamino)-2-hydroxybutyl]phosphonic acid (anti configuration, pH and temperature not specified in the publication); Homo sapiens [East 2010]
- 0.0039 mM for [(2R,3S)-4-[4-(benzyloxy)phenyl]-3-(hexadecanoylamino)-2-hydroxybutyl]phosphonic acid (anti configuration, pH and temperature not specified in the publication); Homo sapiens [East 2010]
- 0.004 mM for 2-(4-[[(3,5-bis(trifluoromethyl)phenyl)amino]carbonothioyl]-1-piperazinyl)-8-ethyl-5-oxo-5,8-dihydropyrido[2,3-d]pyrimidine-6-carboxylic acid (1 mM each CaCl2 and MgCl2, 5 mM KCl, and 140 mM NaCl, in 50 mM Tris, pH 8.0, at 37°C); Homo sapiens [Hoeglund 2010b]
- 0.0042 mM for 2-(4-[[(3,5-dimethylphenyl)amino]carbonothioyl]-1-piperazinyl)-8-ethyl-5-oxo-5,8-dihydropyrido[2,3-d]pyrimidine-6-carboxylic acid (1 mM each CaCl2 and MgCl2, 5 mM KCl, and 140 mM NaCl, in 50 mM Tris, pH 8.0, at 37°C); Homo sapiens [Hoeglund 2010b]
- 0.0043 mM for [(2R,3S)-4-[4-[(3,5-dimethylbenzyl)oxy]phenyl]-3-(hexadecanoylamino)-2-hydroxybutyl]phosphonic acid (syn configuration, pH and temperature not specified in the publication); Homo sapiens [East 2010]
- 0.0044 mM for [(2R,3S)-4-[4-[(3,5-dimethylpyridin-2-yl)methoxy]phenyl]-3-(hexadecanoylamino)-2-hydroxybutyl]phosphonic acid (syn configuration, pH and temperature not specified in the publication); Homo sapiens [East 2010]
- 0.0045 mM for 2-(4-[[(3-methylphenyl)amino]carbonothioyl]-1-piperazinyl)-8-ethyl-5-oxo-5,8-dihydropyrido[2,3-d]pyrimidine-6-carboxylic acid (1 mM each CaCl2 and MgCl2, 5 mM KCl, and 140 mM NaCl, in 50 mM Tris, pH 8.0, at 37°C); Homo sapiens [Hoeglund 2010b]
- 0.0047 mM for [(2R,3S)-3-(hexadecanoylamino)-2-hydroxy-4-[4-[(4-methoxy-3,5-dimethylbenzyl)oxy]phenyl]butyl]phosphonic acid (syn configuration, pH and temperature not specified in the publication); Homo sapiens [East 2010]
- 0.005 mM for 1-myristoyl-lysophosphatidic acid (most potent in inhibiting lysoPLD activity, spectrophotometric assay); Bos taurus [Liu 2007]
- 0.0057 mM for 2-(4-[[(4-chlorophenyl)amino]carbonothioyl]-1-piperazinyl)-8-ethyl-5-oxo-5,8-dihydropyrido[2,3-d]pyrimidine-6-carboxylic acid (1 mM each CaCl2 and MgCl2, 5 mM KCl, and 140 mM NaCl, in 50 mM Tris, pH 8.0, at 37°C); Homo sapiens [Hoeglund 2010b]
- 0.0062 mM for [(2R,3S)-4-[4-[(3,5-dimethylbenzyl)oxy]phenyl]-3-(hexadecanoylamino)-2-hydroxybutyl]phosphonic acid (anti configuration, pH and temperature not specified in the publication); Homo sapiens [East 2010]
- 0.0065 mM for 1-myristoyl-lysophosphatidic acid (most potent in inhibiting lysoPLD activity, fluorometric assay); Bos taurus [Liu 2007]
- 0.0065 mM for H2L 7905958 (with respect to ATX-mediated 4-nitrophenyl-TMP hydrolysis); Homo sapiens [Hoeglund 2010a]
- 0.0071 mM for 2-(4-[[(3-benzothiadiazolphenyl)amino]carbonothioyl]-1-piperazinyl)-8-ethyl-5-oxo-5,8-dihydropyrido[2,3-d]pyrimidine-6-carboxylic acid (1 mM each CaCl2 and MgCl2, 5 mM KCl, and 140 mM NaCl, in 50 mM Tris, pH 8.0, at 37°C); Homo sapiens [Hoeglund 2010b]
- 0.0074 mM for 2-(4-[[(3-iodophenyl)amino]carbonothioyl]-1-piperazinyl)-8-ethyl-5-oxo-5,8-dihydropyrido[2,3-d]pyrimidine-6-carboxylic acid (1 mM each CaCl2 and MgCl2, 5 mM KCl, and 140 mM NaCl, in 50 mM Tris, pH 8.0, at 37°C); Homo sapiens [Hoeglund 2010b]
- 0.0088 mM for [(2R,3S)-3-(hexadecanoylamino)-2-hydroxy-4-[4-[(4-methoxy-3-methylbenzyl)oxy]phenyl]butyl]phosphonic acid (syn configuration, pH and temperature not specified in the publication); Homo sapiens [East 2010]
- 0.0093 mM for H2L 7921385 (with respect to ATX-mediated FS-3 hydrolysis); Homo sapiens [Hoeglund 2010a]
- 0.0096 mM for 1-oleoyl-lysophosphatidic acid (inhibition of lysoPLD activity, spectrophotometric assay); Bos taurus [Liu 2007]
- 0.01031 mM for 1-arachidoyl-lysophosphatidic acid (inhibition of lysoPLD activity, fluorometric assay); Bos taurus [Liu 2007]
- 0.0104 mM for 1-palmitoyl-lysophosphatidic acid (inhibition of lysoPLD activity,size of acyl chain is crucial for the maximal inhibitory action, spectrophotometric assay); Bos taurus [Liu 2007]
- 0.011 mM for [(2R,3S)-4-[4-[(4-ethoxy-3,5-dimethylpyridin-2-yl)methoxy]phenyl]-3-(hexadecanoylamino)-2-hydroxybutyl]phosphonic acid (anti configuration, pH and temperature not specified in the publication); Homo sapiens [East 2010]
- 0.0111 mM for [(2R,3S)-3-(hexadecanoylamino)-2-hydroxy-4-[4-[(4-methoxy-3,5-dimethylpyridin-2-yl)methoxy]phenyl]butyl]phosphonic acid (anti configuration, pH and temperature not specified in the publication); Homo sapiens [East 2010]
- 0.0116 mM for [(2R,3S)-4-[4-(benzyloxy)phenyl]-3-(hexadecanoylamino)-2-hydroxybutyl]phosphonic acid (syn configuration, pH and temperature not specified in the publication); Homo sapiens [East 2010]
- 0.01299 mM for 1-hexanoyl-lysophosphatidic acid (inhibition of lysoPLD activity, fluorometric assay); Bos taurus [Liu 2007]
- 0.0132 mM for 2-(4-[[(4-iodophenyl)amino]carbonothioyl]-1-piperazinyl)-8-ethyl-5-oxo-5,8-dihydropyrido[2,3-d]pyrimidine-6-carboxylic acid (1 mM each CaCl2 and MgCl2, 5 mM KCl, and 140 mM NaCl, in 50 mM Tris, pH 8.0, at 37°C); Homo sapiens [Hoeglund 2010b]
- 0.0132 mM for 2-(4-[[(4-trifluoromethylphenyl)amino]carbonothioyl]-1-piperazinyl)-8-ethyl-5-oxo-5,8-dihydropyrido[2,3-d]pyrimidine-6-carboxylic acid (1 mM each CaCl2 and MgCl2, 5 mM KCl, and 140 mM NaCl, in 50 mM Tris, pH 8.0, at 37°C); Homo sapiens [Hoeglund 2010b]
- 0.0151 mM for H2L 5564949 (with respect to ATX-mediated FS-3 hydrolysis); Homo sapiens [Hoeglund 2010a]
- 0.0225 mM for [(2R,3S)-3-(hexadecanoylamino)-2-hydroxy-4-[4-(pyridin-2-ylmethoxy)phenyl]butyl]phosphonic acid (anti configuration, pH and temperature not specified in the publication); Homo sapiens [East 2010]
- 0.0258 mM for 1-stearoyl-lysophosphatidic acid (inhibition of lysoPLD activity,size of acyl chain is crucial for the maximal inhibitory action, spectrophotometric assay); Bos taurus [Liu 2007]
- 0.0265 mM for [(2R,3S)-3-(hexadecanoylamino)-2-hydroxy-4-[4-[(4-methoxy-3-methylbenzyl)oxy]phenyl]butyl]phosphonic acid (anti configuration, pH and temperature not specified in the publication); Homo sapiens [East 2010]
- 0.027 mM for [(2R,3S)-3-(hexadecanoylamino)-2-hydroxy-4-[4-(pyridin-2-ylmethoxy)phenyl]butyl]phosphonic acid (syn configuration, pH and temperature not specified in the publication); Homo sapiens [East 2010]
- 0.06 mM for 1-arachidoyl-lysophosphatidic acid (> 60 microM, inhibition of lysoPLD activity, spectrophotometric assay); Bos taurus [Liu 2007]
- 0.06 mM for 1-hexanoyl-lysophosphatidic acid (inhibition of lysoPLD activity, > 60 microM, size of acyl chain is crucial for the maximal inhibitory action, spectrophotometric assay); Bos taurus [Liu 2007]
- 0.083 mM for [(2R,3S)-3-(hexadecanoylamino)-2-hydroxy-4-[4-[(4-methoxypyridin-2-yl)methoxy]phenyl]butyl]phosphonic acid (anti configuration, pH and temperature not specified in the publication); Homo sapiens [East 2010]
- 0.0889 mM for [(2R,3S)-4-[4-[(2,4-dichlorobenzyl)oxy]phenyl]-3-(hexadecanoylamino)-2-hydroxybutyl]phosphonic acid (syn configuration, pH and temperature not specified in the publication); Homo sapiens [East 2010]
- 0.2175 mM for [(2R,3S)-3-(hexadecanoylamino)-2-hydroxy-4-[4-[(4-methoxy-3,5-dimethylbenzyl)oxy]phenyl]butyl]phosphonic acid (anti configuration, pH and temperature not specified in the publication); Homo sapiens [East 2010]
- 0.399 mM for [(2R,3S)-4-[4-[(2,4-dichlorobenzyl)oxy]phenyl]-3-(hexadecanoylamino)-2-hydroxybutyl]phosphonic acid (anti configuration, pH and temperature not specified in the publication); Homo sapiens [East 2010]
- 0.5841 mM for [(2R,3S)-4-[4-[(4-ethoxy-3,5-dimethylpyridin-2-yl)methoxy]phenyl]-3-(hexadecanoylamino)-2-hydroxybutyl]phosphonic acid (syn configuration, pH and temperature not specified in the publication); Homo sapiens [East 2010]
- 1.059 mM for [(2R,3S)-4-[4-[(3,5-dimethyl-4-propoxypyridin-2-yl)methoxy]phenyl]-3-(hexadecanoylamino)-2-hydroxybutyl]phosphonic acid (anti configuration, pH and temperature not specified in the publication); Homo sapiens [East 2010]

IC50:
- 0.000013 mM for [3-([4-[(5Z)-5-(3,4-dichlorobenzylidene)-4-oxo-4,5-dihydro-1,3-thiazol-2-yl]piperazin-1-yl]methyl)phenyl]boronic acid (pH 9.0, 37°C); Mus musculus [Kawaguchi 2013]
- 0.000016 mM for lysophosphatidic acid (reported as an inhibitor of its own production, incubating human autotaxin gamma with lysophosphatidic acid); Homo sapiens [Giganti 2008]
- 0.000017 mM for lysophosphatidic acid (reported as an inhibitor of its own production, incubating human autotaxin beta with lysophosphatidic acid); Homo sapiens [Giganti 2008]
- 0.000018 mM for lysophosphatidic acid (reported as an inhibitor of its own production, incubating murine autotaxin beta with lysophosphatidic acid); Mus musculus [Giganti 2008]
- 0.00002 mM for lysophosphatidic acid (reported as an inhibitor of its own production, incubating murine autotaxin gamma with lysophosphatidic acid); Mus musculus [Giganti 2008]
- 0.000022 mM for [4-([4-[(5Z)-5-(3,4-dichlorobenzylidene)-4-oxo-4,5-dihydro-1,3-thiazol-2-yl]piperazin-1-yl]methyl)phenyl]boronic acid (pH 9.0, 37°C); Mus musculus [Kawaguchi 2013]
- 0.000025 mM for (5Z)-5-(3,4-dichlorobenzylidene)-2-[4-[4-(dihydroxymethyl)benzyl]piperazin-1-yl]-1,3-thiazol-4(5H)-one (pH 9.0, 37°C); Mus musculus [Kawaguchi 2013]
- 0.000028 mM for [3-[(4-[(Z)-[3-(4-fluorobenzyl)-2,4-dioxo-1,3-thiazolidin-5-ylidene]methyl]phenoxy)methyl]phenyl]boronic acid (in Tris-HCl buffer (pH 7.4) at 37°C); Mus musculus [Albers 2010]
- 0.000038 mM for lysophosphatidic acid (reported as an inhibitor of its own production, incubating human autotaxin alpha with lysophosphatidic acid); Homo sapiens [Giganti 2008]
- 0.000038 mM for lysophosphatidic acid (reported as an inhibitor of its own production, incubating murine autotaxin alpha with lysophosphatidic acid); Mus musculus [Giganti 2008]
- 0.00011 mM for (5Z)-3-benzyl-5-[(1,3-dimethyl-2-oxo-2,3-dihydro-1H-benzimidazol-5-yl)methylidene]-1,3-thiazolidine-2,4-dione (in Tris-HCl buffer (pH 7.4) at 37°C); Mus musculus [Albers 2010]
- 0.000161 mM for 3-([4-[(Z)-(3-benzyl-2,4-dioxo-1,3-thiazolidin-5-ylidene)methyl]-3-ethoxyphenoxy]methyl)benzoic acid (in Tris-HCl buffer (pH 7.4) at 37°C); Mus musculus [Albers 2010]
- 0.00017 mM for (5Z)-5-(3,4-dichlorobenzylidene)-2-(piperazin-1-yl)-1,3-thiazol-4(5H)-one (pH 9.0, 37°C); Mus musculus [Kawaguchi 2013]
- 0.00023 mM for 4-[4-[(5Z)-5-(3,4-dichlorobenzylidene)-4-oxo-4,5-dihydro-1,3-thiazol-2-yl]piperazin-1-yl]butane-1-sulfonic acid (pH 9.0, 37°C); Mus musculus [Kawaguchi 2013]
- 0.0003 mM for 2-amino-2-(2-(4-octylphenyl) ethyl)propan-1,3-diol (to 0.0004, substrate p-nitrophenyl thymidine 5-monophosphate, pH 8.0, 30 min of incubation at 37°C, measuring absorbance at 405 nm, compared to inhibitor S1P 0.0001 mM); Homo sapiens [van Meeteren 2008]
- 0.00039 mM for 5-[4-[(5Z)-5-(3,4-dichlorobenzylidene)-4-oxo-4,5-dihydro-1,3-thiazol-2-yl]piperazin-1-yl]pentanoic acid (pH 9.0, 37°C); Mus musculus [Kawaguchi 2013]
- 0.00058 mM for [2-([4-[(5Z)-5-(3,4-dichlorobenzylidene)-4-oxo-4,5-dihydro-1,3-thiazol-2-yl]piperazin-1-yl]methyl)phenyl]boronic acid (pH 9.0, 37°C); Mus musculus [Kawaguchi 2013]
- 0.0009 mM for 2-(4-[[(3-trifluoromethylphenyl)amino]carbonothioyl]-1-piperazinyl)-8-ethyl-5-oxo-5,8-dihydropyrido[2,3-d]pyrimidine-6-carboxylic acid (1 mM each CaCl2 and MgCl2, 5 mM KCl, and 140 mM NaCl, in 50 mM Tris, pH 8.0, at 37°C); Homo sapiens [Hoeglund 2010b]
- 0.0012 mM for H2L 7905958 (with respect to ATX-mediated 4-nitrophenyl-TMP hydrolysis); Homo sapiens [Hoeglund 2010a]
- 0.0013 mM for 2-(4-[[(2,5-dichlorophenyl)amino]carbonothioyl]-1-piperazinyl)-8-ethyl-5-oxo-5,8-dihydropyrido[2,3-d]pyrimidine-6-carboxylic acid (1 mM each CaCl2 and MgCl2, 5 mM KCl, and 140 mM NaCl, in 50 mM Tris, pH 8.0, at 37°C); Homo sapiens [Hoeglund 2010b]
- 0.0015 mM for 2-(4-[[(4-iodophenyl)amino]carbonothioyl]-1-piperazinyl)-8-ethyl-5-oxo-5,8-dihydropyrido[2,3-d]pyrimidine-6-carboxylic acid (1 mM each CaCl2 and MgCl2, 5 mM KCl, and 140 mM NaCl, in 50 mM Tris, pH 8.0, at 37°C); Homo sapiens [Hoeglund 2010b]
- 0.0015 mM for H2L 7839888 (with respect to ATX-mediated FS-3 hydrolysis); Homo sapiens [Hoeglund 2010a]
- 0.0016 mM for 2-(4-[[(3-iodophenyl)amino]carbonothioyl]-1-piperazinyl)-8-ethyl-5-oxo-5,8-dihydropyrido[2,3-d]pyrimidine-6-carboxylic acid (1 mM each CaCl2 and MgCl2, 5 mM KCl, and 140 mM NaCl, in 50 mM Tris, pH 8.0, at 37°C); Homo sapiens [Hoeglund 2010b]
- 0.0016 mM for H2L 7905958; Homo sapiens [Hoeglund 2010b]
- 0.0016 mM for H2L 7905958 (with respect to ATX-mediated FS-3 hydrolysis); Homo sapiens [Hoeglund 2010a]
- 0.0016 mM for H2L 7921385 (with respect to ATX-mediated FS-3 hydrolysis); Homo sapiens [Hoeglund 2010a]
- 0.0016 mM for hypericin (tested on murine autotaxin alpha); Mus musculus [Giganti 2008]
- 0.0017 mM for 3-[(4-[(Z)-[3-(4-fluorobenzyl)-2,4-dioxo-1,3-thiazolidin-5-ylidene]methyl]phenoxy)methyl]benzoic acid (in Tris-HCl buffer (pH 7.4) at 37°C); Mus musculus [Albers 2010]
- 0.0017 mM for H2L 7839888 (with respect to ATX-mediated 4-nitrophenyl-TMP hydrolysis); Homo sapiens [Hoeglund 2010a]
- 0.0025 mM for 3-[(4-[(Z)-[3-(4-fluorobenzyl)-2,4-dioxo-1,3-thiazolidin-5-ylidene]methyl]-3-methoxyphenoxy)methyl]benzoic acid (in Tris-HCl buffer (pH 7.4) at 37°C); Mus musculus [Albers 2010]
- 0.0025 mM for hypericin (tested on human autotaxin gamma); Homo sapiens [Giganti 2008]
- 0.0026 mM for hypericin (tested on murine autotaxin gamma); Mus musculus [Giganti 2008]
- 0.0028 mM for hypericin (tested on murine autotaxin beta); Mus musculus [Giganti 2008]
- 0.0029 mM for hypericin (tested on human autotaxin beta); Homo sapiens [Giganti 2008]
- 0.0068 mM for H2L 5210574 (with respect to ATX-mediated 4-nitrophenyl-TMP hydrolysis); Homo sapiens [Hoeglund 2010a]
- 0.0068 mM for H2L 5210574 (with respect to ATX-mediated FS-3 hydrolysis); Homo sapiens [Hoeglund 2010a]
- 0.0097 mM for 2-(4-[[(3-chlorophenyl)amino]carbonothioyl]-1-piperazinyl)-8-ethyl-5-oxo-5,8-dihydropyrido[2,3-d]pyrimidine-6-carboxylic acid (1 mM each CaCl2 and MgCl2, 5 mM KCl, and 140 mM NaCl, in 50 mM Tris, pH 8.0, at 37°C); Homo sapiens [Hoeglund 2010b]
- 0.0107 mM for 2-(4-[[(4-chlorophenyl)amino]carbonothioyl]-1-piperazinyl)-8-ethyl-5-oxo-5,8-dihydropyrido[2,3-d]pyrimidine-6-carboxylic acid (1 mM each CaCl2 and MgCl2, 5 mM KCl, and 140 mM NaCl, in 50 mM Tris, pH 8.0, at 37°C); Homo sapiens [Hoeglund 2010b]
- 0.0128 mM for H2L 5564949 (with respect to ATX-mediated FS-3 hydrolysis); Homo sapiens [Hoeglund 2010a]
- 0.0128 mM for H2L 5761473 (with respect to ATX-mediated FS-3 hydrolysis); Homo sapiens [Hoeglund 2010a]
- 0.0135 mM for 2-(4-[[(3-methylphenyl)amino]carbonothioyl]-1-piperazinyl)-8-ethyl-5-oxo-5,8-dihydropyrido[2,3-d]pyrimidine-6-carboxylic acid (1 mM each CaCl2 and MgCl2, 5 mM KCl, and 140 mM NaCl, in 50 mM Tris, pH 8.0, at 37°C); Homo sapiens [Hoeglund 2010b]
- 0.0161 mM for 2-(4-[[(3-fluorophenyl)amino]carbonothioyl]-1-piperazinyl)-8-ethyl-5-oxo-5,8-dihydropyrido[2,3-d]pyrimidine-6-carboxylic acid (1 mM each CaCl2 and MgCl2, 5 mM KCl, and 140 mM NaCl, in 50 mM Tris, pH 8.0, at 37°C); Homo sapiens [Hoeglund 2010b]
- 0.0161 mM for 2-(4-[[(4-methylphenyl)amino]carbonothioyl]-1-piperazinyl)-8-ethyl-5-oxo-5,8-dihydropyrido[2,3-d]pyrimidine-6-carboxylic acid (1 mM each CaCl2 and MgCl2, 5 mM KCl, and 140 mM NaCl, in 50 mM Tris, pH 8.0, at 37°C); Homo sapiens [Hoeglund 2010b]
- 0.0177 mM for 2-(4-[[(3-methoxyphenyl)amino]carbonothioyl]-1-piperazinyl)-8-ethyl-5-oxo-5,8-dihydropyrido[2,3-d]pyrimidine-6-carboxylic acid (1 mM each CaCl2 and MgCl2, 5 mM KCl, and 140 mM NaCl, in 50 mM Tris, pH 8.0, at 37°C); Homo sapiens [Hoeglund 2010b]
- 0.0177 mM for 2-(4-[[(4-fluorophenyl)amino]carbonothioyl]-1-piperazinyl)-8-ethyl-5-oxo-5,8-dihydropyrido[2,3-d]pyrimidine-6-carboxylic acid (1 mM each CaCl2 and MgCl2, 5 mM KCl, and 140 mM NaCl, in 50 mM Tris, pH 8.0, at 37°C); Homo sapiens [Hoeglund 2010b]
- 0.0286 mM for 2-(4-[[(3-benzothiadiazolphenyl)amino]carbonothioyl]-1-piperazinyl)-8-ethyl-5-oxo-5,8-dihydropyrido[2,3-d]pyrimidine-6-carboxylic acid (1 mM each CaCl2 and MgCl2, 5 mM KCl, and 140 mM NaCl, in 50 mM Tris, pH 8.0, at 37°C); Homo sapiens [Hoeglund 2010b]
- 0.0304 mM for 2-(4-[[(3,5-dimethylphenyl)amino]carbonothioyl]-1-piperazinyl)-8-ethyl-5-oxo-5,8-dihydropyrido[2,3-d]pyrimidine-6-carboxylic acid (1 mM each CaCl2 and MgCl2, 5 mM KCl, and 140 mM NaCl, in 50 mM Tris, pH 8.0, at 37°C); Homo sapiens [Hoeglund 2010b]
- 0.0327 mM for 2-(4-[[(4-trifluoromethylphenyl)amino]carbonothioyl]-1-piperazinyl)-8-ethyl-5-oxo-5,8-dihydropyrido[2,3-d]pyrimidine-6-carboxylic acid (1 mM each CaCl2 and MgCl2, 5 mM KCl, and 140 mM NaCl, in 50 mM Tris, pH 8.0, at 37°C); Homo sapiens [Hoeglund 2010b]
- 0.0341 mM for 2-(4-[[(3,5-bis(trifluoromethyl)phenyl)amino]carbonothioyl]-1-piperazinyl)-8-ethyl-5-oxo-5,8-dihydropyrido[2,3-d]pyrimidine-6-carboxylic acid (1 mM each CaCl2 and MgCl2, 5 mM KCl, and 140 mM NaCl, in 50 mM Tris, pH 8.0, at 37°C); Homo sapiens [Hoeglund 2010b]
- 0.0753 mM for Human serum albumin (incubating human autotaxin beta with human serum albumin); Homo sapiens [Giganti 2008]
- 0.1035 mM for Human serum albumin (incubating human autotaxin gamma with human serum albumin); Homo sapiens [Giganti 2008]
- 0.187 mM for murine serum albumin (incubating murine autotaxin alpha with murine serum albumin); Mus musculus [Giganti 2008]
- 0.251 mM for murine serum albumin (incubating murine autotaxin gamma with murine serum albumin); Mus musculus [Giganti 2008]
- 0.317 mM for murine serum albumin (incubating murine autotaxin beta with murine serum albumin); Mus musculus [Giganti 2008]

Enzyme: EC 3.1.4.39: alkylglycerophosphoethanolamine phosphodiesterase.

References:
[Kawasaki 1987] Kawasaki, T.; Snyder, F. The metabolism of lyso-platelet-activating factor (1-O-alkyl-2-lyso-sn-glycero-3-phosphocholine) by a calcium-dependent lysophospholipase D in rabbit kidney medulla (1987), Biochim. Biophys. Acta, 920, 85-93.
[Wykle 1977] Wykle, R.L.; Kraemer, W.F.; Schremmer, J.M. Studies of lysophospholipase D of rat liver and other tissues (1977), Arch. Biochem. Biophys., 184, 149-155.
[Xie 2004] Xie, Y.; Meier, K.E. Lysophospholipase D and its role in LPA production (2004), Cell. Signal., 16, 975-981.
[Hama 2004] Hama, K.; Aoki, J.; Fukaya, M.; Kishi, Y.; Sakai, T.; Suzuki, R.; Ohta, H.; Yamori, T.; Watanabe, M.; Chun, J.; Arai, H. Lysophosphatidic acid and autotaxin stimulate cell motility of neoplastic and non-neoplastic cells through LPA1 (2004), J. Biol. Chem., 279, 17634-17639.
[van Meeteren 2005] van Meeteren, L.A.; Ruurs, P.; Christodoulou, E.; Goding, J.W.; Takakusa, H.; Kikuchi, K.; Perrakis, A.; Nagano, T.; Moolenaar, W.H. Inhibition of autotaxin by lysophosphatidic acid and sphingosine 1-phosphate (2005), J. Biol. Chem., 280, 21155-21161.
[Clair 2005a] Clair, T.; Koh, E.; Ptaszynska, M.; Bandle, R.W.; Liotta, L.A.; Schiffmann, E.; Stracke, M.L. L-histidine inhibits production of lysophosphatidic acid by the tumor-associated cytokine, autotaxin (2005), Lipids Health Dis., 4, DOI:10.1186/1476-511X-4-5.
[Clair 2005b] Clair, T.; Koh, E.; Ptaszynska, M.; Bandle, R.W.; Liotta, L.A.; Schiffmann, E.; Stracke, M.L. L-histidine inhibits production of lysophosphatidic acid by the tumor-associated cytokine, autotaxin (2005), Lipids Health Dis., 4, 5-5.
[Morishige 2007] Morishige, J.; Touchika, K.; Tanaka, T.; Satouchi, K.; Fukuzawa, K.; Tokumura, A. Production of bioactive lysophosphatidic acid by lysophospholipase D in hen egg white (2007), Biochim. Biophys. Acta, 1771, 491-499.
[Pradere 2007] Pradere, J.P.; Tarnus, E.; Gres, S.; Valet, P.; Saulnier-Blache, J.S. Secretion and lysophospholipase D activity of autotaxin by adipocytes are controlled by N-glycosylation and signal peptidase (2007), Biochim. Biophys. Acta, 1771, 93-102.
[Liu 2007] Liu, X.W.; Sok, D.E.; Yook, H.S.; Sohn, C.B.; Chung, Y.J.; Kim, M.R. Inhibition of lysophospholipase D activity by unsaturated lysophosphatidic acids or seed extracts containing 1-linoleoyl and 1-oleoyl lysophosphatidic acid (2007), J. Agric. Food Chem., 55, 8717-8722.
[Giganti 2008] Giganti, A.; Rodriguez, M.; Fould, B.; Moulharat, N.; Coge, F.; Chomarat, P.; Galizzi, J.P.; Valet, P.; Saulnier-Blache, J.S.; Boutin, J.A.; Ferry, G. Murine and human autotaxin alpha, beta, gamma isoforms: Gene organization, tissue distribution and biochemical characterization (2008), J. Biol. Chem., 283, 7776-7789.
[Morris 2007] Morris, A.J.; Smyth, S.S. Measurement of autotaxin/lysophospholipase D activity (2007), Methods Enzymol., 434, 89-104.
[Yuelling 2008] Yuelling, L.M.; Fuss, B. Autotaxin (ATX): a multi-functional and multi-modular protein possessing enzymatic lysoPLD activity and matricellular properties (2008), Biochim. Biophys. Acta, 1781, 525-530.
[van Meeteren 2008] van Meeteren, L.A.; Brinkmann, V.; Saulnier-Blache, J.S.; Lynch, K.R.; Moolenaar, W.H. Anticancer activity of FTY720: phosphorylated FTY720 inhibits autotaxin, a metastasis-enhancing and angiogenic lysophospholipase D (2008), Cancer Lett., 266, 203-208.
[Federico 2008] Federico, L.; Pamuklar, Z.; Smyth, S.S.; Morris, A.J. Therapeutic potential of autotaxin/lysophospholipase d inhibitors (2008), Curr. Drug Targets, 9, 698-708.
[Pamuklar 2009] Pamuklar, Z.; Federico, L.; Liu, S.; Umezu-Goto, M.; Dong, A.; Panchatcharam, M.; Fulerson, Z.; Berdyshev, E.; Natarajan, V.; Fang, X.; van Meeteren, L.A.; Moolenaar, W.H.; Mills, G.B.; Morris, A.J.; Smyth, S.S. Autotaxin/lysopholipase D and lysophosphatidic acid regulate murine hemostasis and thrombosis (2009), J. Biol. Chem., 284, 7385-7394.
[Hoeglund 2010a] Hoeglund, A.B.; Howard, A.L.; Wanjala, I.W.; Pham, T.C.; Parrill, A.L.; Baker, D.L. Characterization of non-lipid autotaxin inhibitors (2010), Bioorg. Med. Chem., 18, 769-776.
[Hoeglund 2010b] Hoeglund, A.B.; Bostic, H.E.; Howard, A.L.; Wanjala, I.W.; Best, M.D.; Baker, D.L.; Parrill, A.L. Optimization of a pipemidic acid autotaxin inhibitor (2010), J. Med. Chem., 53, 1056-1066.
[Albers 2010] Albers, H.M.; Dong, A.; van Meeteren, L.A.; Egan, D.A.; Sunkara, M.; van Tilburg, E.W.; Schuurman, K.; van Tellingen, O.; Morris, A.J.; Smyth, S.S.; Moolenaar, W.H.; Ovaa, H. Boronic acid-based inhibitor of autotaxin reveals rapid turnover of LPA in the circulation (2010), Proc. Natl. Acad. Sci. USA, 107, 7257-7262.
[East 2010] East, J.E.; Kennedy, A.J.; Tomsig, J.L.; De Leon, A.R.; Lynch, K.R.; Macdonald, T.L. Synthesis and structure-activity relationships of tyrosine-based inhibitors of autotaxin (ATX) (2010), Bioorg. Med. Chem. Lett., 20, 7132-7136.
[Jiang 2011] Jiang, G.; Madan, D.; Prestwich, G.D. Aromatic phosphonates inhibit the lysophospholipase D activity of autotaxin (2011), Bioorg. Med. Chem. Lett., 21, 5098-5101.
[Ueda 2010] Ueda, K.; Yoshihara, M.; Nakao, M.; Tanaka, T.; Sano, S.; Fukuzawa, K.; Tokumura, A. Evaluation of inhibitory actions of flavonols and related substances on lysophospholipase D activity of serum autotaxin by a convenient assay using a chromogenic substrate (2010), J. Agric. Food Chem., 58, 6053-6063.
[Saunders 2011] Saunders, L.P.; Cao, W.; Chang, W.C.; Albright, R.A.; Braddock, D.T.; De La Cruz, E.M. Kinetic analysis of autotaxin reveals substrate-specific catalytic pathways and a mechanism for lysophosphatidic acid distribution (2011), J. Biol. Chem., 286, 30130-30141.
[Kawaguchi 2013] Kawaguchi, M.; Okabe, T.; Okudaira, S.; Nishimasu, H.; Ishitani, R.; Kojima, H.; Nureki, O.; Aoki, J.; Nagano, T. Screening and X-ray crystal structure-based optimization of autotaxin (ENPP2) inhibitors, using a newly developed fluorescence probe (2013), ACS Chem. Biol., 8, 1713-1721.
[Wu 2014] Wu, T.; Kooi, C.V.; Shah, P.; Charnigo, R.; Huang, C.; Smyth, S.S.; Morris, A.J. Integrin-mediated cell surface recruitment of autotaxin promotes persistent directional cell migration (2014), FASEB J., 28, 861-870.
[Perrakis 2014] Perrakis, A.; Moolenaar, W.H. Autotaxin: structure-function and signaling (2014), J. Lipid Res., 55, 1010-1018.